EC 6.1.1.20: phenylalanine-tRNA ligase (BRENDA) (part 9 of 9)
Reaction: ATP + L-phenylalanine + tRNAPhe = AMP + diphosphate + L-phenylalanyl-tRNAPhe

Purification:
- 60fold; Saccharolobus solfataricus [Lombardo 2002]
- a TALON metal affinity resin column is applied; Homo sapiens [Yadavalli 2009]
- ammonium sulfate fractionation is followed by four chromatography columns, anion exchange on a DEAE-Sepharose column, a heparin-Sepharose column, concentrating the protein on a TSK hydrophobic interaction column and finally gel filtration on a column of superfine Sephadex G-200; Homo sapiens [Finarov 2009]
- glutathione Sepharose column chromatography; Homo sapiens [Almalki 2014]
- His6-tagged proteins are purified on nickel-nitrilotriacetic acid-agarose; Homo sapiens, Saccharomyces cerevisiae [Reynolds 2010]
- HiTrap Ni2+ chelating column chromatography, Ni-NTA column chromatography and Sephacryl S300 gel filtration; Escherichia coli, Pseudomonas aeruginosa [Abibi 2014]
- mature mitPheRS in Escherichia coli by streptomycin precipitation, ultrafiltration, anion exchange chromatography and heparin affinity chromatography, followed by ammonium sulfate fractionation, hydrophobic interaction chromatography, and gel filtration, to homogeneity; Homo sapiens [Levin 2007]
- native enzyme from Oxford strain, 50% purity, recombinant enzyme overexpressed in Escherichia coli, over 90% purity; Staphylococcus aureus [Savopoulos 2001]
- Ni-NTA column chromatography; Saccharomyces cerevisiae, Pseudomonas aeruginosa, Streptococcus pneumoniae [Kwon 2015, Hu 2015]
- recombinant alpha- and beta-subunit both expressed in Escherichia coli; Thermococcus kodakarensis [Shiraki 2003]
- recombinant His-tagged heterodimers and nontagged subunits from Escherichia coli, over 200fold; Homo sapiens [Moor 2002]
- recombinant His-tagged PheRs from Escherichia coli; Escherichia coli [Mermershtain 2011]
- recombinant His-tagged proteins from Escherichia coli strain M15 by nickel affinity chromatography, complex formation of the two subunits during purification; Bombyx mori [Teramoto 2010]
- recombinant N-terminal fragment of the PheRS beta-subunit from Escherichia coli strain BL21(DE3) by nickel affinity chromatography, recombinant selenomethionine-labeled N-terminal fragment of the PheRS beta-subunit from Escherichia coli strain B834(DE3) by anion exchange chromatography, adsorption chromatography, and gel filtration; Pyrococcus horikoshii [Sasaki 2006]
- to homogeneity; Methanobacterium thermoautotrophicus [Das 1999]

Application:
- biotechnology (design of an enzyme variant which incorporates aryl ketones into proteins); Escherichia coli [Datta 2002]
- biotechnology (misacylation of suppressor tRNAPhe CUA by the PheRS mutant A294G with 4-iodo-L-phenylalanine might be useful in application in protein engineering since an aryl iodide tag on proteins can be used for site-specific functionalization of proteins, used for cell-free protein synthesis as a stoichiometric reagent, overview); Escherichia coli [Kodama 2006]

Names used:
- the enzyme belongs to class II aminoacyl-tRNA synthetases; Escherichia coli [Mermershtain 2011]
- CML33; Thermus thermophilus, Staphylococcus aureus, Haemophilus influenzae, Escherichia coli, Streptococcus pneumoniae, Moraxella catarrhalis, Homo sapiens, Saccharolobus solfataricus, Methanobacterium thermoautotrophicus, Azotobacter vinelandii, Thermococcus kodakarensis [Fishman 2001, Beyer 2004, Rodova 1999, Moor 2003, Vasil'eva 2000, Ivanov 2000, Stepanov 1998, Lombardo 2002, Das 1999, Page 2003, Datta 2002, Shiraki 2003, Lechler 1998, Reshetnikova 1999, Bullard 1999, Kekenes-Huskey 2003, Savopoulos 2001, Moor 2002]
- ctPheRS (cytoplasmic type); Saccharomyces cerevisiae [Reynolds 2010]
- cytoplasmic phenylalanyl-tRNA synthetase; Homo sapiens [Finarov 2009, Vasileva 2009]
- cytosolic phenylalanyl-tRNA synthetase; Homo sapiens [Finarov 2009, Finarov 2010]
- cytosolic PheRS; Homo sapiens [Finarov 2010]
- EcPheRS; Escherichia coli [Reynolds 2010]
- FARS2; Homo sapiens [Almalki 2014, Kartvelishvili 2017]
- FRS; Thermus thermophilus, Staphylococcus aureus, Haemophilus influenzae, Escherichia coli, Streptococcus pneumoniae, Moraxella catarrhalis, Homo sapiens, Saccharolobus solfataricus, Methanobacterium thermoautotrophicus, Azotobacter vinelandii, Thermococcus kodakarensis [Fishman 2001, Beyer 2004, Rodova 1999, Moor 2003, Vasil'eva 2000, Ivanov 2000, Stepanov 1998, Lombardo 2002, Das 1999, Page 2003, Datta 2002, Shiraki 2003, Lechler 1998, Reshetnikova 1999, Bullard 1999, Kekenes-Huskey 2003, Savopoulos 2001, Moor 2002, Jarvest 2005]
- hcPheRS; Homo sapiens [Finarov 2009, Finarov 2010]
- HSPC173; Thermus thermophilus, Staphylococcus aureus, Haemophilus influenzae, Escherichia coli, Streptococcus pneumoniae, Moraxella catarrhalis, Homo sapiens, Saccharolobus solfataricus, Methanobacterium thermoautotrophicus, Azotobacter vinelandii, Thermococcus kodakarensis [Fishman 2001, Beyer 2004, Rodova 1999, Moor 2003, Vasil'eva 2000, Ivanov 2000, Stepanov 1998, Lombardo 2002, Das 1999, Page 2003, Datta 2002, Shiraki 2003, Lechler 1998, Reshetnikova 1999, Bullard 1999, Kekenes-Huskey 2003, Savopoulos 2001, Moor 2002]
- L-Phenylalanyl-tRNA synthetase; Thermus thermophilus, Staphylococcus aureus, Haemophilus influenzae, Escherichia coli, Streptococcus pneumoniae, Moraxella catarrhalis, Homo sapiens, Saccharolobus solfataricus, Methanobacterium thermoautotrophicus, Azotobacter vinelandii, Thermococcus kodakarensis [Fishman 2001, Beyer 2004, Rodova 1999, Moor 2003, Vasil'eva 2000, Ivanov 2000, Stepanov 1998, Lombardo 2002, Das 1999, Page 2003, Datta 2002, Shiraki 2003, Lechler 1998, Reshetnikova 1999, Bullard 1999, Kekenes-Huskey 2003, Savopoulos 2001, Moor 2002]
- mitochondrial phenylalanyl-tRNA synthetase; Homo sapiens [Levin 2007, Klipcan 2008, Yadavalli 2009]
- mitochondrial PheRS; Homo sapiens [Klipcan 2008]
- mitPheRS; Homo sapiens [Levin 2007, Klipcan 2008]
- mtPheRS; Homo sapiens [Bullard 1999, Yadavalli 2009, Banerjee 2011]
- mtPheRS (mitochondrial type); Homo sapiens, Saccharomyces cerevisiae [Reynolds 2010]
- p-azido-phenylalanyl-tRNA synthetase; Methanocaldococcus jannaschii [Gan 2017]
- pAzFRS; Methanocaldococcus jannaschii [Gan 2017]
- Phe-RS; Staphylococcus aureus, Haemophilus influenzae, Escherichia coli, Enterococcus faecalis, Streptococcus pneumoniae [Pohlmann 2004]
- Phenylalanine translase; Thermus thermophilus, Staphylococcus aureus, Haemophilus influenzae, Escherichia coli, Streptococcus pneumoniae, Moraxella catarrhalis, Homo sapiens, Saccharolobus solfataricus, Methanobacterium thermoautotrophicus, Azotobacter vinelandii, Thermococcus kodakarensis [Fishman 2001, Beyer 2004, Rodova 1999, Moor 2003, Vasil'eva 2000, Ivanov 2000, Stepanov 1998, Lombardo 2002, Das 1999, Page 2003, Datta 2002, Shiraki 2003, Lechler 1998, Reshetnikova 1999, Bullard 1999, Kekenes-Huskey 2003, Savopoulos 2001, Moor 2002]
- phenylalanine tRNA synthetase; Staphylococcus haemolyticus [Evdokimov 2008]
- Phenylalanine--tRNA ligase; Thermus thermophilus, Staphylococcus aureus, Haemophilus influenzae, Escherichia coli, Streptococcus pneumoniae, Moraxella catarrhalis, Homo sapiens, Saccharolobus solfataricus, Methanobacterium thermoautotrophicus, Azotobacter vinelandii, Thermococcus kodakarensis [Fishman 2001, Beyer 2004, Rodova 1999, Moor 2003, Vasil'eva 2000, Ivanov 2000, Stepanov 1998, Lombardo 2002, Das 1999, Page 2003, Datta 2002, Shiraki 2003, Lechler 1998, Reshetnikova 1999, Bullard 1999, Kekenes-Huskey 2003, Savopoulos 2001, Moor 2002]
- Phenylalanine-tRNA synthetase; Thermus thermophilus, Staphylococcus aureus, Haemophilus influenzae, Escherichia coli, Streptococcus pneumoniae, Moraxella catarrhalis, Homo sapiens, Saccharolobus solfataricus, Methanobacterium thermoautotrophicus, Azotobacter vinelandii, Thermococcus kodakarensis, Sulfolobus acidocaldarius, Saccharomyces cerevisiae, Cricetulus griseus, Pseudomonas aeruginosa [Fishman 2001, Beyer 2004, Rodova 1999, Moor 2003, Vasil'eva 2000, Ivanov 2000, Stepanov 1998, Lombardo 2002, Das 1999, Page 2003, Datta 2002, Shiraki 2003, Lechler 1998, Reshetnikova 1999, Bullard 1999, Kekenes-Huskey 2003, Savopoulos 2001, Moor 2002, Rauhut 1986b, Kwon 2015, Popp 2015, Hu 2015, Abibi 2014, Moghal 2016, Kartvelishvili 2016]
- Phenylalanyl transfer ribonucleic acid synthetase; Thermus thermophilus, Staphylococcus aureus, Haemophilus influenzae, Escherichia coli, Streptococcus pneumoniae, Moraxella catarrhalis, Homo sapiens, Saccharolobus solfataricus, Methanobacterium thermoautotrophicus, Azotobacter vinelandii, Thermococcus kodakarensis [Fishman 2001, Beyer 2004, Rodova 1999, Moor 2003, Vasil'eva 2000, Ivanov 2000, Stepanov 1998, Lombardo 2002, Das 1999, Page 2003, Datta 2002, Shiraki 2003, Lechler 1998, Reshetnikova 1999, Bullard 1999, Kekenes-Huskey 2003, Savopoulos 2001, Moor 2002]
- Phenylalanyl-transfer ribonucleate synthetase; Thermus thermophilus, Staphylococcus aureus, Haemophilus influenzae, Escherichia coli, Streptococcus pneumoniae, Moraxella catarrhalis, Homo sapiens, Saccharolobus solfataricus, Methanobacterium thermoautotrophicus, Azotobacter vinelandii, Thermococcus kodakarensis [Fishman 2001, Beyer 2004, Rodova 1999, Moor 2003, Vasil'eva 2000, Ivanov 2000, Stepanov 1998, Lombardo 2002, Das 1999, Page 2003, Datta 2002, Shiraki 2003, Lechler 1998, Reshetnikova 1999, Bullard 1999, Kekenes-Huskey 2003, Savopoulos 2001, Moor 2002]
- Phenylalanyl-transfer RNA ligase; Thermus thermophilus, Staphylococcus aureus, Haemophilus influenzae, Escherichia coli, Streptococcus pneumoniae, Moraxella catarrhalis, Homo sapiens, Saccharolobus solfataricus, Methanobacterium thermoautotrophicus, Azotobacter vinelandii, Thermococcus kodakarensis [Fishman 2001, Beyer 2004, Rodova 1999, Moor 2003, Vasil'eva 2000, Ivanov 2000, Stepanov 1998, Lombardo 2002, Das 1999, Page 2003, Datta 2002, Shiraki 2003, Lechler 1998, Reshetnikova 1999, Bullard 1999, Kekenes-Huskey 2003, Savopoulos 2001, Moor 2002]
- Phenylalanyl-transfer RNA synthetase; Thermus thermophilus, Staphylococcus aureus, Haemophilus influenzae, Escherichia coli, Streptococcus pneumoniae, Moraxella catarrhalis, Homo sapiens, Saccharolobus solfataricus, Methanobacterium thermoautotrophicus, Azotobacter vinelandii, Thermococcus kodakarensis, Lactobacillus amylovorus [Fishman 2001, Beyer 2004, Rodova 1999, Moor 2003, Vasil'eva 2000, Ivanov 2000, Stepanov 1998, Lombardo 2002, Das 1999, Page 2003, Datta 2002, Shiraki 2003, Lechler 1998, Reshetnikova 1999, Bullard 1999, Kekenes-Huskey 2003, Savopoulos 2001, Moor 2002, Targoff 2008, Jakava-Viljanen 2008]
- Phenylalanyl-tRNA ligase; Thermus thermophilus, Staphylococcus aureus, Haemophilus influenzae, Escherichia coli, Streptococcus pneumoniae, Moraxella catarrhalis, Homo sapiens, Saccharolobus solfataricus, Methanobacterium thermoautotrophicus, Azotobacter vinelandii, Thermococcus kodakarensis [Fishman 2001, Beyer 2004, Rodova 1999, Moor 2003, Vasil'eva 2000, Ivanov 2000, Stepanov 1998, Lombardo 2002, Das 1999, Page 2003, Datta 2002, Shiraki 2003, Lechler 1998, Reshetnikova 1999, Bullard 1999, Kekenes-Huskey 2003, Savopoulos 2001, Moor 2002]
- Phenylalanyl-tRNA synthetase; Thermus thermophilus, Staphylococcus aureus, Haemophilus influenzae, Escherichia coli, Streptococcus pneumoniae, Moraxella catarrhalis, Homo sapiens, Saccharolobus solfataricus, Methanobacterium thermoautotrophicus, Azotobacter vinelandii, Thermococcus kodakarensis, Pyrococcus horikoshii, Burkholderia pseudomallei, Lactobacillus amylovorus, Saccharomyces cerevisiae, Bombyx mori, Aeropyrum pernix, Pseudomonas aeruginosa [Fishman 2001, Beyer 2004, Rodova 1999, Moor 2003, Vasil'eva 2000, Ivanov 2000, Stepanov 1998, Lombardo 2002, Das 1999, Page 2003, Datta 2002, Shiraki 2003, Lechler 1998, Reshetnikova 1999, Bullard 1999, Kekenes-Huskey 2003, Savopoulos 2001, Moor 2002, Moor 2006, Roy 2006, Kodama 2006, Sasaki 2006, Ling 2007, Barrett 2008, Targoff 2008]
- Phenylalanyl-tRNA synthetase; further papers [Jakava-Viljanen 2008, Oki 2008, Klipcan 2008, Finarov 2009, Vasileva 2009, Montgomery 2009, Reynolds 2010, Teramoto 2010, Banerjee 2011, Mermershtain 2011, Almalki 2014, Moor 2011, Tsuchiya 2007, Abibi 2014, Teramoto 2016, Kartvelishvili 2017]
- PheRS; Thermus thermophilus, Staphylococcus aureus, Haemophilus influenzae, Escherichia coli, Streptococcus pneumoniae, Moraxella catarrhalis, Homo sapiens, Saccharolobus solfataricus, Methanobacterium thermoautotrophicus, Azotobacter vinelandii, Thermococcus kodakarensis, Saccharomyces cerevisiae, Pyrococcus horikoshii, Burkholderia pseudomallei, Staphylococcus haemolyticus, Bombyx mori, Aeropyrum pernix, Cricetulus griseus, Pseudomonas aeruginosa [Fishman 2001, Beyer 2004, Rodova 1999, Moor 2003, Vasil'eva 2000, Ivanov 2000, Stepanov 1998, Lombardo 2002, Das 1999, Page 2003, Datta 2002, Shiraki 2003, Lechler 1998, Reshetnikova 1999, Bullard 1999, Kekenes-Huskey 2003, Savopoulos 2001, Moor 2002, Vasil'eva 2004, Roy 2005, Kotik-Kogan 2005, Moor 2006, Roy 2006, Kodama 2006, Sasaki 2006]
- PheRS; further papers [Ling 2007, Barrett 2008, Evdokimov 2008, Oki 2008, Klipcan 2008, Finarov 2009, Vasileva 2009, Montgomery 2009, Reynolds 2010, Teramoto 2010, Mermershtain 2011, Almalki 2014, Moor 2011, Tsuchiya 2007, Kwon 2015, Popp 2015, Hu 2015, Abibi 2014, Moghal 2016, Kartvelishvili 2016, Kartvelishvili 2017]
- PheRS-alpha (subunit); Bombyx mori [Teramoto 2016]
- Synthetase, phenylalanyl-transfer ribonucleate; Thermus thermophilus, Staphylococcus aureus, Haemophilus influenzae, Escherichia coli, Streptococcus pneumoniae, Moraxella catarrhalis, Homo sapiens, Saccharolobus solfataricus, Methanobacterium thermoautotrophicus, Azotobacter vinelandii, Thermococcus kodakarensis [Fishman 2001, Beyer 2004, Rodova 1999, Moor 2003, Vasil'eva 2000, Ivanov 2000, Stepanov 1998, Lombardo 2002, Das 1999, Page 2003, Datta 2002, Shiraki 2003, Lechler 1998, Reshetnikova 1999, Bullard 1999, Kekenes-Huskey 2003, Savopoulos 2001, Moor 2002]

References:
[Fishman 2001] Fishman, R.; Ankilova, V.; Moor, N.; Safro, M. Structure at 2.6 A resolution of phenylalanyl-tRNA synthetase complexed with phenylalanyl-adenylate in the presence of manganese (2001), Acta Crystallogr. Sect. D, 57, 1534-1544.
[Beyer 2004] Beyer, D.; Kroll, H.P.; Endermann, R.; Schiffer, G.; Siegel, S.; Bauser, M.; Pohlmann, J.; Brands, M.; Ziegelbauer, K.; Haebich, D.; Eymann, C.; Brotz-Oesterhelt, H. New class of bacterial phenylalanyl-tRNA synthetase inhibitors with high potency and broad-spectrum activity (2004), Antimicrob. Agents Chemother., 48, 525-532.
[Rodova 1999] Rodova, M.; Ankilova, V.; Safro, M.G. Human phenylalanyl-tRNA synthetase: cloning, characterization of the deduced amino acid sequences in terms of the structural domains and coordinately regulated expression of the alpha and beta subunits in chronic myeloid leukemia cells (1999), Biochem. Biophys. Res. Commun., 255, 765-773.
[Moor 2003] Moor, N.; Lavrik, O.; Favre, A.; Safro, M. Prokaryotic and eukaryotic tetrameric phenylalanyl-tRNA synthetases display conservation of the binding mode of the tRNAPhe CCA end (2003), Biochemistry, 42, 10697-10708.
[Vasil'eva 2000] Vasil'eva, I.A.; Ankilova, V.N.; Lavrik, O.I.; Moor, N.A. Interaction of T. thermophilus phenylalanyl-tRNA synthetase with the 3'-terminal nucleotide of tRNAPhe (2000), Biochemistry, 65, 1157-1166.
[Ivanov 2000] Ivanov, K.A.; Moor, N.A.; Ankilova, V.N.; Lavrik, O.I. Phenylalanyl-tRNA synthetase interacts with DNA: studies on activity using deoxyribooligonucleotides (2000), Biochemistry (Moscow), 65, 436-441.
[Stepanov 1998] Stepanov, V.G.; Moor, N.A.; Ankilova, V.N.; Vasil'eva, I.A.; Sukhanova, M.V.; Lavrik, O.I. A peculiarity of the reaction of tRNA aminoacylation catalyzed by phenylalanyl-tRNA synthetase from the extreme thermophile Thermus thermophilus (1998), Biochim. Biophys. Acta, 1386, 1-15.
[Lombardo 2002] Lombardo, B.; Raimo, G.; Bocchini, V. Molecular and functional properties of an archaeal phenylalanyl-tRNA synthetase from the hyperthermophile Sulfolobus solfataricus (2002), Biochim. Biophys. Acta, 1596, 246-252.
[Das 1999] Das, R.; Vothknecht, U.C. Phenylalanyl-tRNA synthetase from the archaeon Methanobacterium thermoautotrophicum is an (alphabeta)2 heterotetrameric protein (1999), Biochimie, 81, 1037-1039.
[Page 2003] Page, W.J.; Mehrotra, M.; Vande Woestyne, M.; Tindale, A.E.; Kujat Choy, S.L.; Macyk, A.S.; Leskiw, B.K. Iron-regulated phenylalanyl-tRNA synthetase activity in Azotobacter vinelandii (2003), FEMS Microbiol. Lett., 218, 15-21.
[Datta 2002] Datta, D.; Wang, P.; Carrico, I.S.; Mayo, S.L.; Tirrell, D.A. A designed phenylalanyl-tRNA synthetase variant allows efficient in vivo incorporation of aryl ketone functionality into proteins (2002), J. Am. Chem. Soc., 124, 5652-5653.
[Shiraki 2003] Shiraki, K.; Tsuji, M.; Hashimoto, Y.; Fujimoto, K.; Fujiwara, S.; Takagi, M.; Imanaka, T. Genetic, enzymatic, and structural analyses of phenylalanyl-tRNA synthetase from Thermococcus kodakaraensis KOD1 (2003), J. Biochem., 134, 567-574.
[Lechler 1998] Lechler, A.; Kreutzer, R. The phenylalanyl-tRNA synthetase specifically binds DNA (1998), J. Mol. Biol., 278, 897-901.
[Reshetnikova 1999] Reshetnikova, L.; Moor, N.; Lavrik, O.; Vassylyev, D.G. Crystal structures of phenylalanyl-tRNA synthetase complexed with phenylalanine and a phenylalanyl-adenylate analogue (1999), J. Mol. Biol., 287, 555-568.
[Bullard 1999] Bullard, J.M.; Cai, Y.C.; Demeler, B.; Spremulli, L.L. Expression and characterization of a human mitochondrial phenylalanyl-tRNA synthetase (1999), J. Mol. Biol., 288, 567-577.
[Kekenes-Huskey 2003] Kekenes-Huskey, P.M.; Vaidehi, N.; Floriano, W.B.; Goddard, W.A. Fidelity of Phenylalanyl-tRNA Synthetase in Binding the Natural Amino Acids (2003), J. Phys. Chem. B, 107, 11549-11557.
[Savopoulos 2001] Savopoulos, J.W.; Hibbs, M.; Jones, E.J.; Mensah, L.; Richardson, C.; Fosberry, A.; Downes, R.; Fox, S.G.; Brown, J.R.; Jenkins, O. Identification, cloning, and expression of a functional phenylalanyl-tRNA synthetase (pheRS) from Staphylococcus aureus (2001), Protein Expr. Purif., 21, 470-484.
[Moor 2002] Moor, N.; Linshiz, G.; Safro, M. Cloning and expression of human phenylalanyl-tRNA synthetase in Escherichia coli: comparative study of purified recombinant enzymes (2002), Protein Expr. Purif., 24, 260-267.
[Vasil'eva 2004] Vasil'eva, I.A.; Favre, A.; Lavrik, O.I.; Moor, N.A. Effect of nucleotide replacement in tRNAPhe on positioning of the acceptor end in the complex with phenylalanine-tRNA synthetase (2004), Biochemistry, 69, 154-163.
[Jarvest 2005] Jarvest, R.L.; Erskine, S.G.; et.al. Discovery and optimisation of potent, selective, ethanolamine inhibitors of bacterial phenylalanyl tRNA synthetase (2005), Bioorg. Med. Chem. Lett., 15, 2305-2309.
[Pohlmann 2004] Pohlmann, J. Phenylalanyl-tRNA synthetase as a target for potential new antibacterial agents (2004), Drugs Future, 29, 243-251.
[Roy 2005] Roy, H.; Ling, J.; Alfonzo, J.; Ibba, M. Loss of editing activity during the evolution of mitochondrial phenylalanyl-tRNA synthetase (2005), J. Biol. Chem., 280, 38186-18192.
[Kotik-Kogan 2005] Kotik-Kogan, O.; Moor, N.; Tworowski, D.; Safro, M. Structural basis for discrimination of L-phenylalanine from L-tyrosine by phenylalanyl-tRNA synthetase (2005), Structure, 13, 1799-1807.
[Levin 2007] Levin, I.; Kessler, N.; Moor, N.; Klipcan, L.; Koc, E.; Templeton, P.; Spremulli, L.; Safro, M. Purification, crystallization and preliminary X-ray characterization of a human mitochondrial phenylalanyl-tRNA synthetase (2007), Acta Crystallogr. Sect. F, 63, 761-764.
[Moor 2006] Moor, N.; Kotik-Kogan, O.; Tworowski, D.; Sukhanova, M.; Safro, M. The crystal structure of the ternary complex of phenylalanyl-tRNA synthetase with tRNAPhe and a phenylalanyl-adenylate analogue reveals a conformational switch of the CCA end (2006), Biochemistry, 45, 10572-10583.
[Roy 2006] Roy, H.; Ibba, M. Phenylalanyl-tRNA synthetase contains a dispensable RNA-binding domain that contributes to the editing of noncognate aminoacyl-tRNA (2006), Biochemistry, 45, 9156-9162.
[Kodama 2006] Kodama, K.; Fukuzawa, S.; Sakamoto, K.; Nakayama, H.; Kigawa, T.; Yabuki, T.; Matsuda, N.; Shirouzu, M.; Takio, K.; Tachibana, K.; Yokoyama, S. A new protein engineering approach combining chemistry and biology, part I; site-specific incorporation of 4-iodo-L-phenylalanine in vitro by using misacylated suppressor tRNAPhe (2006), Chembiochem, 7, 1577-1581.
[Sasaki 2006] Sasaki, H.M.; Sekine, S.; Sengoku, T.; Fukunaga, R.; Hattori, M.; Utsunomiya, Y.; Kuroishi, C.; Kuramitsu, S.; Shirouzu, M.; Yokoyama, S. Structural and mutational studies of the amino acid-editing domain from archaeal/eukaryal phenylalanyl-tRNA synthetase (2006), Proc. Natl. Acad. Sci. USA, 103, 14744-14749.
[Ling 2007] Ling, J.; Yadavalli, S.S.; Ibba, M. Phenylalanyl-tRNA synthetase editing defects result in efficient mistranslation of phenylalanine codons as tyrosine (2007), RNA, 13, 1881-1886.
[Barrett 2008] Barrett, A.R.; Kang, Y.; Inamasu, K.S.; Son, M.S.; Vukovich, J.M.; Hoang, T.T. Genetic tools for allelic replacement in Burkholderia species (2008), Appl. Environ. Microbiol., 74, 4498-4508.
[Targoff 2008] Targoff, I.N. Autoantibodies and their significance in myositis (2008), Curr. Rheumatol. Rep., 10, 333-340.
[Jakava-Viljanen 2008] Jakava-Viljanen, M.; Murros, A.; Palva, A.; Bjoerkroth, K.J. Lactobacillus sobrius Konstantinov et al. 2006 is a later synonym of Lactobacillus amylovorus Nakamura 1981 (2008), Int. J. Syst. Evol. Microbiol., 58, 910-913.
[Evdokimov 2008] Evdokimov, A.G.; Mekel, M.; Hutchings, K.; Narasimhan, L.; Holler, T.; McGrath, T.; Beattie, B.; Fauman, E.; Yan, C.; Heaslet, H.; Walter, R.; Finzel, B.; Ohren, J.; McConnell, P.; Braden, T.; Sun, F.; Spessard, C.; Banotai, C.; Al-Kassim, L.; Ma, W.; Wengender, P.; Kole, D.; Garceau, N.; Toogood, P.; Liu, J. Rational protein engineering in action: The first crystal structure of a phenylalanine tRNA synthetase from Staphylococcus haemolyticus (2008), J. Struct. Biol., 162, 152-169.
[Oki 2008] Oki, K.; Sakamoto, K.; Kobayashi, T.; Sasaki, H.M.; Yokoyama, S. Transplantation of a tyrosine editing domain into a tyrosyl-tRNA synthetase variant enhances its specificity for a tyrosine analog (2008), Proc. Natl. Acad. Sci. USA, 105, 13298-13303.
[Klipcan 2008] Klipcan, L.; Levin, I.; Kessler, N.; Moor, N.; Finarov, I.; Safro, M. The tRNA-induced conformational activation of human mitochondrial phenylalanyl-tRNA synthetase (2008), Structure, 16, 1095-1104.
[Finarov 2009] Finarov, I.; Moor, N.; Kessler, N.; Safro, M. Crystallization and X-ray analysis of human cytoplasmic phenylalanyl-tRNA synthetase (2009), Acta Crystallogr. Sect. F, 65, 93-97.
[Vasileva 2009] Vasileva, I.A.; Semenova, E.A.; Moor, N.A. Interaction of human phenylalanyl-tRNA synthetase with specific tRNA according to thiophosphate footprinting (2009), Biochemistry (Moscow), 74, 175-185.
[Montgomery 2009] Montgomery, J.I.; Toogood, P.L.; Hutchings, K.M.; Liu, J.; Narasimhan, L.; Braden, T.; Dermyer, M.R.; Kulynych, A.D.; Smith, Y.D.; Warmus, J.S.; Taylor, C. Discovery and SAR of benzyl phenyl ethers as inhibitors of bacterial phenylalanyl-tRNA synthetase (2009), Bioorg. Med. Chem. Lett., 19, 665-669.
[Yadavalli 2009] Yadavalli, S.S.; Klipcan, L.; Zozulya, A.; Banerjee, R.; Svergun, D.; Safro, M.; Ibba, M. Large-scale movement of functional domains facilitates aminoacylation by human mitochondrial phenylalanyl-tRNA synthetase (2009), FEBS Lett., 583, 3204-3208.
[Reynolds 2010] Reynolds, N.M.; Ling, J.; Roy, H.; Banerjee, R.; Repasky, S.E.; Hamel, P.; Ibba, M. Cell-specific differences in the requirements for translation quality control (2010), Proc. Natl. Acad. Sci. USA, 107, 4063-4068.
[Finarov 2010] Finarov, I.; Moor, N.; Kessler, N.; Klipcan, L.; Safro, M.G. Structure of human cytosolic phenylalanyl-tRNA synthetase: evidence for kingdom-specific design of the active sites and tRNA binding patterns (2010), Structure, 18, 343-353.
[Teramoto 2010] Teramoto, H.; Kojima, K. Cloning of Bombyx mori phenylalanyl-tRNA synthetase and the generation of its mutant with relaxed amino acid specificity (2010), J. Insect Biotechnol. Sericol., 79, 53-65.
[Banerjee 2011] Banerjee, R.; Reynolds, N.M.; Yadavalli, S.S.; Rice, C.; Roy, H.; Banerjee, P.; Alexander, R.W.; Ibba, M. Mitochondrial aminoacyl-tRNA synthetase single-nucleotide polymorphisms that lead to defects in refolding but not aminoacylation (2011), J. Mol. Biol., 410, 280-293.
[Mermershtain 2011] Mermershtain, I.; Finarov, I.; Klipcan, L.; Kessler, N.; Rozenberg, H.; Safro, M.G. Idiosyncrasy and identity in the prokaryotic Phe-system: crystal structure of E. coli phenylalanyl-tRNA synthetase complexed with phenylalanine and AMP (2011), Protein Sci., 20, 160-167.
[Rauhut 1986b] Rauhut, R.; Gabius, H.-J.; Cramer, F. Aminoacylation in Sulfolobus acidocaldarius and in methanogenic and halophilic archaebacteria (1986), FEMS Microbiol. Lett., 33, 43-46.
[Almalki 2014] Almalki, A.; Alston, C.L.; Parker, A.; Simonic, I.; Mehta, S.G.; He, L.; Reza, M.; Oliveira, J.M.; Lightowlers, R.N.; McFarland, R.; Taylor, R.W.; Chrzanowska-Lightowlers, Z.M. Mutation of the human mitochondrial phenylalanine-tRNA synthetase causes infantile-onset epilepsy and cytochrome c oxidase deficiency (2014), Biochim. Biophys. Acta, 1842, 56-64.
[Moor 2011] Moor, N.; Klipcan, L.; Safro, M.G. Bacterial and eukaryotic phenylalanyl-tRNA synthetases catalyze misaminoacylation of tRNAPhe with 3,4-dihydroxy-L-phenylalanine (2011), Chem. Biol., 18, 1221-1229.
[Tsuchiya 2007] Tsuchiya, W.; Kimura, M.; Hasegawa, T. Determination of phenylalanine tRNA recognition sites by phenylalanyl-tRNA synthetase from hyperthermophilic archaeon, Aeropyrum pernix K1 (2007), Nucleic Acids Symp. Ser., 2007, 367-368.
[Kwon 2015] Kwon, I.; Lim, S.I. Tailoring the substrate specificity of yeast phenylalanyl-tRNA synthetase toward a phenylalanine analog using multiple-site-specific incorporation (2015), ACS Synth. Biol., 4, 634-643 .
[Popp 2015] Popp, O.; Larraillet, V.; Kettenberger, H.; Gorr, I.H.; Hilger, M.; Lipsmeier, F.; Zeck, A.; Beaucamp, N. Molecular polygamy The promiscuity of L-phenylalanyl-tRNA-synthetase triggers misincorporation of meta- and ortho-tyrosine in monoclonal antibodies expressed by Chinese hamster ovary cells (2015), Biotechnol. Bioeng., 112, 1187-1199 .
[Gan 2017] Gan, R.; Perez, J.G.; Carlson, E.D.; Ntai, I.; Isaacs, F.J.; Kelleher, N.L.; Jewett, M.C. Translation system engineering in Escherichia coli enhances non-canonical amino acid incorporation into proteins (2017), Biotechnol. Bioeng., 114, 1074-1086 .
[Hu 2015] Hu, Y.; Palmer, S.; Munoz, H.; Bullard, J. High throughput screen identifies natural product inhibitor of phenylalanyl-tRNA synthetase from Pseudomonas aeruginosa and Streptococcus pneumoniae (2015), Curr. Drug Discov. Technol., 11, 279-292 .
[Abibi 2014] Abibi, A.; Ferguson, A.D.; Fleming, P.R.; Gao, N.; Hajec, L.I.; Hu, J.; Laganas, V.A.; McKinney, D.C.; McLeod, S.M.; Prince, D.B.; Shapiro, A.B.; Buurman, E.T. The role of a novel auxiliary pocket in bacterial phenylalanyl-tRNA synthetase druggability (2014), J. Biol. Chem., 289, 21651-21662 .
[Moghal 2016] Moghal, A.; Hwang, L.; Faull, K.; Ibba, M. Multiple quality control pathways limit non-protein amino acid use by yeast cytoplasmic phenylalanyl-tRNA synthetase (2016), J. Biol. Chem., 291, 15796-15805 .
[Teramoto 2016] Teramoto, H.; Kojima, K. Inhibitory effects on silk fibroin production by the expression of phenylalanyl-tRNA synthetase mutants in posterior silk glands of Bombyx mori (2016), J. Insect Biotechnol. Sericol., 85, 31-37 .
[Kartvelishvili 2016] Kartvelishvili, E.; Peretz, M.; Tworowski, D.; Moor, N.; Safro, M. Chimeric human mitochondrial PheRS exhibits editing activity to discriminate nonprotein amino acids (2016), Protein Sci., 25, 618-626 .
[Kartvelishvili 2017] Kartvelishvili, E.; Tworowski, D.; Vernon, H.; Moor, N.; Wang, J.; Wong, L.J.; Chrzanowska-Lightowlers, Z.; Safro, M. Kinetic and structural changes in HsmtPheRS, induced by pathogenic mutations in human FARS2 (2017), Protein Sci., 26, 1505-1516 .